Caption: The biogenesis and turnover of low-density lipoproteins (LDL) is shown in steps 1–6. Apolipoprotein B-100 (APOB100) is synthesized and inserted into the endoplasmic reticulum of hepatocytes (1). In parallel, sterol biosynthesis converts the metabolite acetyl-CoA into cholesterol (2). Microsomal triglyceride transfer protein (MTP) transfers lipids to APOB100 to initiate assembly of very-low-density lipoprotein (VLDL) complexes in the endoplasmic reticulum (3). VLDL is shuttled to the Golgi apparatus, where it matures via lipidation, and then is secreted from hepatocytes (4). In the circulatory system, VLDL is oxidized into LDL, and this species reaches cells of the periphery. There, LDL binds to LDL receptor (LDLR) and is endocytosed (5). Sterols and other lipids are transferred out of the endosomes of peripheral cells, where they are utilized (6). The endosomes are recycled to the plasma membrane to redeposit LDLR on the surface. MicroRNAs (miRNAs) regulate virtually all steps of the LDL pathway, as indicated. Moreover, some miRNAs also regulate enzymes that control fatty acid and triglyceride metabolism in the liver, mostly by promoting these processes (7). However, miR-223 represses genes involved in cholesterol biosynthesis. In addition, miR-223 inhibits reverse transport of cholesterol from the peripheral cells back to the liver by repressing hepatocyte expression of the scavenger receptor SR-BI, which binds to cholesterol-loaded HDL and transports cholesterol into the liver (8). The net effect of the action of miR-223 is to reduce hepatic cholesterol levels. HNF4A, hepatocyte nuclear factor 4α; HMG-CoA, 3-hydroxy-3-methylglutaryl-CoA; PPARs, peroxisome proliferator-activated receptors; SREBPs, sterol regulatory element-binding proteins.
Paper: MicroRNA-mediated regulation of glucose and lipid metabolism. Pamela Agbu, et al. Nat Rev Mol Cell Biol. ;22(6):425-438. PMC8853826, F4
Pathway figure: Control of lipid metabolism and LDL biogenesis/turnover by mirNas
